Organism: Homo sapiens
Category: Metabolite Pathway / Metabolic

Description:
Aminophylline is a drug that is not metabolized by the human body as determined by current research and biotransformer analysis. Aminophylline passes through the liver and is then excreted from the body mainly through the kidney.

Proteins:
Solute carrier organic anion transporter family member 1B1 (SLCO1B1, Q9Y6L6)

Compounds and other labels in the diagram:
Aminophylline; Liver

References:
PMID 29126136, PMID 10358072, PMID 10601278, PMID 10644574

Pathway: Aminophylline Drug Metabolism (SMP0130634, PW132302)